MNXR175542: leucyltransferase

Reaction: tRNA-Holder (MNXM722275) + L-leucyl group (MNXM738612) = General-Protein-Substrates (MNXM733325) + an L-leucyl-[tRNALeu] (MNXM8390)
Not balanced or not checked.
Compounds:
- tRNA-Holder (MNXM722275; seedM:cpd28567), C15H21O19P3*5, charge -3, SMILES [*]O[C@H]1[C@@H](O)[C@H]([*])O[C@@H]1COP(=O)([O-])O[C@H]1[C@@H](O)[C@H]([*])O[C@@H]1COP(=O)([O-])O[C@H]1[C@@H](O)[C@H]([*])O[C@@H]1COP(=O)([O-])O[*]
- L-leucyl group (MNXM738612; chebi:32621), C6H12NO*, charge 0, SMILES [*]C(=O)[C@@H](N)CC(C)C
- General-Protein-Substrates (MNXM733325; seedM:cpd27149), C4H5N2O3*4, charge 1, SMILES [*][NH2+][C@@H]([*])C(=O)N[C@@H]([*])C(=O)O[*]
- an L-leucyl-[tRNALeu] (MNXM8390; metacycM:Charged-LEU-tRNAs), C34H46N12O22P3*, charge -2, SMILES [*]OP(=O)([O-])OC[C@H]1O[C@@H](N2C=CC(N)=NC2=O)[C@H](O)[C@@H]1OP(=O)([O-])OC[C@H]1O[C@@H](N2C=CC(N)=NC2=O)[C@H](O)[C@@H]1OP(=O)([O-])OC[C@H]1O[C@@H](N2C=NC3=C(N)N=CN=C32)[C@H](OC(=O)[C@@H]([NH3+])CC(C)C)[C@@H]1O
EC numbers: 2.3.2.6 (lysine/arginine leucyltransferase)

The same reaction in each source database:
- ModelSEED rxn20030 (leucyltransferase; L-leucyl-tRNA:protein leucyltransferase; LEUCYLTRANSFERASE-RXN.c; leucyl, phenylalanine-tRNA-protein transferase; leucyl-phenylalanine-transfer ribonucleate-protein aminoacyltransferase; leucyl-phenylalanine-transfer ribonucleate-protein transferase): Charged-LEU-tRNAs + General-Protein-Substrates = L-leucyl-protein + tRNA-Holder
